One subsystem of Recon3D, a genome-scale metabolic model of Homo sapiens, version 3.01: 316 reactions and 164 genes (part 4 of 4).

242. Platelet-Activating Factor Acetylhydrolase, EC 3.1.1.47
   H2O + 1-Alkyl 2-Acteylglycerol 3-Phosphocholine -> H+ + Acetate + 1-Alkyl 2-Lysoglycerol 3-Phosphocholine  (extracellular space)
   Genes: PLA2G7
   Evidence: PMID 8675689

243. Choline Phosphatase, EC 3.1.4.4
   H2O + Phosphatidylcholine -> H+ + Choline + Phosphatidate  (Golgi apparatus)
   Genes: PLD1
   Evidence: PMID 11481335, 8530346

244. Phospholipase D, EC 3.1.4.4
   H2O + Phosphatidylserine <-> H+ + Phosphatidate + L-Serine  (Golgi apparatus)
   Genes: PLD1
   Evidence: PMID 11182251

245. Phosphatidylserine Decarboxylase, EC 4.1.1.65
   H+ + Phosphatidylserine -> CO2 + Phosphatidylethanolamine  (mitochondrion)
   Genes: PISD
   Evidence: PMID 15052331, 9370338
   Note: modified from TV version for hs NJ

246. Phosphatidylethanolamine N-Methyltransferase, EC 2.1.1.17
   3 S-Adenosyl-L-Methionine + Phosphatidylethanolamine -> 3 H+ + 3 S-Adenosyl-L-Homocysteine + Phosphatidylcholine  (mitochondrion)
   Genes: PEMT or PEMT or PEMT
   Evidence: PMID 9989271
   Note: for human Catalyzes three sequential methylation of phosphatidylethanolamine (PE) by AdoMet, thus producing phosphatidylcholine (PC). [Swiss-prot] NJ

247. Choline Phosphatase, EC 3.1.4.4
   H2O + Phosphatidylcholine -> H+ + Phosphatidate + Choline  (mitochondrion)
   Genes: PLD1
   Evidence: PMID 11481335, 8530346

248. Phosphatidate Cytidylyltransferase, EC 2.7.7.41
   H+ + Phosphatidate + Cytidine-5'-Triphosphate -> Diphosphate + Cytidine-5'-Diphosphate-Diacylglycerol  (mitochondrion)
   Genes: CDS1 or CDS2
   Note: inner mitochondrial membrane NJ

249. Phosphatidylethanolamine N-Methyltransferase, EC 2.1.1.17
   S-Adenosyl-L-Methionine + Phosphatidyl-N-Methylethanolamine -> 2 H+ + S-Adenosyl-L-Homocysteine + Phosphatidyl-N-Dimethylethanolamine  (cytosol)
   Evidence: PMID 12431977
   Note: IT - BiGG equivalent to C04308 is ptd2meeta_SC which has a yeast specific formula

250. Phosphatidylethanolamine N-Methyltransferase, EC 2.1.1.17
   S-Adenosyl-L-Methionine + Phosphatidyl-N-Dimethylethanolamine -> S-Adenosyl-L-Homocysteine + Phosphatidylcholine  (cytosol)
   Evidence: PMID 12431977
   Note: IT - BiGG equivalent to C04308 is ptd2meeta_SC which has a yeast specific formula

251. Phosphatidylethanolamine N-Methyltransferase, EC 2.1.1.17
   S-Adenosyl-L-Methionine + Phosphatidyl-N-Methylethanolamine -> 2 H+ + S-Adenosyl-L-Homocysteine + Phosphatidyl-N-Dimethylethanolamine  (mitochondrion)
   Genes: PEMT
   Evidence: PMID 12431977
   Note: IT - BiGG equivalent to C04308 is ptd2meeta_SC which has a yeast specific formula

252. Phosphatidylethanolamine N-Methyltransferase, EC 2.1.1.17
   S-Adenosyl-L-Methionine + Phosphatidyl-N-Dimethylethanolamine -> S-Adenosyl-L-Homocysteine + Phosphatidylcholine  (mitochondrion)
   Genes: PEMT
   Evidence: PMID 12431977
   Note: IT - BiGG equivalent to C04308 is ptd2meeta_SC which has a yeast specific formula

253. Phosphatidylethanolamine N-Methyltransferase, EC 2.1.1.17
   S-Adenosyl-L-Methionine + Phosphatidyl-N-Methylethanolamine -> S-Adenosyl-L-Homocysteine + 2 H+ + Phosphatidyl-N-Dimethylethanolamine  (endoplasmic reticulum)
   Genes: PEMT
   Evidence: PMID 12431977
   Note: IT - BiGG equivalent to C04308 is ptd2meeta_SC which has a yeast specific formula

254. Phosphatidylethanolamine N-Methyltransferase, EC 2.1.1.17
   S-Adenosyl-L-Methionine + Phosphatidyl-N-Dimethylethanolamine -> S-Adenosyl-L-Homocysteine + Phosphatidylcholine  (endoplasmic reticulum)
   Genes: PEMT
   Evidence: PMID 12431977
   Note: IT - BiGG equivalent to C04308 is ptd2meeta_SC which has a yeast specific formula

255. Choline Phosphatase, EC 3.1.4.4
   H2O + Phosphatidylcholine -> H+ + Choline + Phosphatidate  (endoplasmic reticulum)
   Genes: PLD1
   Evidence: PMID 11481335, 8530346

256. Phospholipase D, EC 3.1.4.4
   H2O + Phosphatidylserine <-> H+ + Phosphatidate + L-Serine  (endoplasmic reticulum)
   Genes: PLD1
   Evidence: PMID 11182251

257. Phospholipase A2, EC 3.1.1.4
   H2O + Phosphatidylcholine -> 1-Acyl-Sn-Glycero-3-Phosphocholine + Fatty-Acid-Ld-Pc-Pool  (endoplasmic reticulum)
   Genes: PLA2G10 or PLA2G3 or PLA2G4C or PLA2G4A or PLA2G2D or PLA2G12A or PLA2G5 or PLA2G12B or PLA2G2F or PLA2G4D or PLB1 or PLA2G4F or JMJD7-PLA2G4B or PLA2G1B or PLAAT3 or PLA2G6 or PLA2G2C or PLA2G4E or PLA2G2A or PLA2G2E or PLA2G4B
   Evidence: PMID 11275266, 14744027, 7356635

258. Alcohol Dehydrogenase (NADP+), EC 1.1.1.2
   NADPH + 1-Acylglycerone 3-Phosphate -> H+ + NADP+ + Lysophosphatidic Acid  (cytosol)
   Genes: AKR1A1
   Evidence: PMID 7669785
   Note: IT - BiGG equivalent to C03372 is 1agly3p_SC which has a yeast specific formula, 1ddecg3p is assumed to be 1-Acyl-sn-glycerol 3-phosphate (n-C12:0)

259. 1-Acylglycerol-3-Phosphate O-Acyltransferase 1 (C16:0)
   Lysophosphatidic Acid + Palmitoyl Coenzyme A (N-C16:0 Coenzyme A) -> CoA + Phosphatidate  (cytosol)
   Evidence: PMID 21749716
   Note: taken from RBC model

260. 1-Acylglycerol-3-Phosphate O-Acyltransferase 1 (C18:1)
   Lysophosphatidic Acid + Octadecenoyl Coenzyme A (N-C18:1 Coenzyme A) -> CoA + Phosphatidate  (cytosol)
   Evidence: PMID 21749716
   Note: taken from RBC model

261. 1-Acylglycerol-3-Phosphate O-Acyltransferase 1 (C18:2)
   Lysophosphatidic Acid + Linoleic Coenzyme A -> CoA + Phosphatidate  (cytosol)
   Evidence: PMID 21749716
   Note: taken from RBC model

262. Diacylglycerol Cholinephosphotransferase, EC 2.7.8.2
   Cytidine-5'-Diphosphate-Ethanolamine + 1,2-Diacyl-Sn-Glycerol (Didodecanoyl, N-C12:0) -> H+ + Cytidine 5'-Monophosphate + Phosphatidylethanolamine  (extracellular space)
   Evidence: PMID 10191259, 12221122

263. Diacylglycerol Cholinephosphotransferase, EC 2.7.8.2
   Cytidine-5'-Diphosphate-Ethanolamine + 1,2-Diacyl-Sn-Glycerol (Didodecanoyl, N-C12:0) -> H+ + Cytidine 5'-Monophosphate + Phosphatidylethanolamine  (Golgi apparatus)
   Genes: CHPT1
   Evidence: PMID 10191259, 12221122

264. Diacylglycerol Cholinephosphotransferase, EC 2.7.8.2
   Cytidine-5'-Diphosphate-Ethanolamine + 1,2-Diacyl-Sn-Glycerol (Didodecanoyl, N-C12:0) -> H+ + Cytidine 5'-Monophosphate + Phosphatidylethanolamine  (mitochondrion)
   Evidence: PMID 10191259, 12221122

265. Diacylglycerol Cholinephosphotransferase, EC 2.7.8.2
   Cytidine-5'-Diphosphate-Ethanolamine + 1,2-Diacyl-Sn-Glycerol (Didodecanoyl, N-C12:0) -> H+ + Cytidine 5'-Monophosphate + Phosphatidylethanolamine  (nucleus)
   Genes: CEPT1
   Evidence: PMID 10191259, 12221122

266. Diacylglycerol Cholinephosphotransferase, EC 2.7.8.2
   Cytidine-5'-Diphosphate-Ethanolamine + 1,2-Diacyl-Sn-Glycerol (Didodecanoyl, N-C12:0) -> H+ + Phosphatidylethanolamine + Cytidine 5'-Monophosphate  (endoplasmic reticulum)
   Genes: CEPT1 or SELENOI
   Evidence: PMID 10191259, 12221122

267. Phosphatidylethanolamine N-Methyltransferase, EC 2.1.1.17
   3 S-Adenosyl-L-Methionine + Phosphatidylethanolamine -> 3 S-Adenosyl-L-Homocysteine + 3 H+ + Phosphatidylcholine  (endoplasmic reticulum)
   Genes: PEMT or PEMT or PEMT
   Evidence: PMID 9989271
   Note: for human Catalyzes three sequential methylation of phosphatidylethanolamine (PE) by AdoMet, thus producing phosphatidylcholine (PC). [Swiss-Prot] NJ

268. Lipase, Extracellular, Formation of 1-Linoleoylglycerol, EC 3.1.1.3
   H2O + Diglyceride -> H+ + R Total + 1-Linoleoylglycerol  (extracellular space)
   Genes: LPL or CEL
   Evidence: PMID 11717312
   Note: Generic diacyl-glycerol is included as the precise fatty acid composition of dag_hs is unknown.

269. Lipase, Extracellular, Formation of 1-Oleoylglycerol, EC 3.1.1.3
   H2O + Diglyceride -> H+ + R Total + 1-Oleoylglycerol  (extracellular space)
   Genes: LPL or CEL
   Evidence: PMID 11717312
   Note: Generic diacyl-glycerol is included as the precise fatty acid composition of dag_hs is unknown.

270. Lipase, Extracellular, Formation of 1-Palmitoylglycerol, EC 3.1.1.3
   H2O + Diglyceride -> H+ + R Total + 1-Palmitoylglycerol  (extracellular space)
   Genes: LPL or CEL
   Evidence: PMID 11717312
   Note: Generic diacyl-glycerol is included as the precise fatty acid composition of dag_hs is unknown.

271. Lipase, Extracellular, Formation of 1-Stearoylglycerol, EC 3.1.1.3
   H2O + Diglyceride -> H+ + R Total + 1-Stearoylglycerol  (extracellular space)
   Genes: LPL or CEL
   Evidence: PMID 11717312
   Note: Generic diacyl-glycerol is included as the precise fatty acid composition of dag_hs is unknown.

272. Lipase, Extracellular, Formation of 1-Linoleoylglycerol, EC 3.1.1.3
   H2O + Diglyceride -> H+ + R Total + 1-Arachidonoyl Glycerol  (extracellular space)
   Genes: LPL or CEL
   Evidence: PMID 11717312
   Note: Generic diacyl-glycerol is included as the precise fatty acid composition of dag_hs is unknown.

273. Formation of O-Arachidonoyl Ethanolamine, EC 3.1.2.2
   H2O + 1-Arachidonoyl-Sn-Glycero-3-Phosphoethanolamine -> H+ + Phosphatidate + O-Arachidonoyl Ethanolamine  (extracellular space)
   Genes: PLD1 or PLD2
   Evidence: PMID 19126434
   Note: Endocannabinoids (endogenous ligands of cannabinoid receptors) exert diverse physiological and pathophysiological functions in animal tissues. N-Arachidonoylethanolamine (anandamide) and 2-arachidonoylglycerol (2-AG) are two representative endocannabinoids. Both the compounds are arachidonic acid-containing lipid molecules generated from membrane glycerophospholipids, but their biosynthetic pathways are totally different. Anandamide is principally formed together with other N-acylethanolamines (NAEs) in a two-step pathway, which is composed of Ca(2+)-dependent N-acyltransferase and N-acylphosp

274. Formation of C12:0-Ethanolamide
   H2O + 1-Didecanoylglycerophosphoethanolamine (C12:0 Pe) -> Phosphatidate + C12:0-Ethanolamide, Didecanoyl Ethanolamide  (extracellular space)
   Genes: PLD1 or PLD2
   Evidence: PMID 19126434
   Note: Endocannabinoids (endogenous ligands of cannabinoid receptors) exert diverse physiological and pathophysiological functions in animal tissues. N-Arachidonoylethanolamine (anandamide) and 2-arachidonoylglycerol (2-AG) are two representative endocannabinoids. Both the compounds are arachidonic acid-containing lipid molecules generated from membrane glycerophospholipids, but their biosynthetic pathways are totally different. Anandamide is principally formed together with other N-acylethanolamines (NAEs) in a two-step pathway, which is composed of Ca(2+)-dependent N-acyltransferase and N-acylphosp

275. Formation of Dihomo-Gamma-Linolenoyl Ethanolamide
   H2O + 1-Dihomo-Linolenoylglycerophosphoethanolamine (20:3, Delta 8, 11, 14) -> Phosphatidate + Dihomo-Gamma-Linolenoyl Ethanolamide  (extracellular space)
   Genes: PLD1 or PLD2
   Evidence: PMID 19126434
   Note: Endocannabinoids (endogenous ligands of cannabinoid receptors) exert diverse physiological and pathophysiological functions in animal tissues. N-Arachidonoylethanolamine (anandamide) and 2-arachidonoylglycerol (2-AG) are two representative endocannabinoids. Both the compounds are arachidonic acid-containing lipid molecules generated from membrane glycerophospholipids, but their biosynthetic pathways are totally different. Anandamide is principally formed together with other N-acylethanolamines (NAEs) in a two-step pathway, which is composed of Ca(2+)-dependent N-acyltransferase and N-acylphosp

276. Formation of Docosahexaenoyl Ethanolamide
   H2O + 1-Docosahexenoylglyceroethanolamine (Delta 4, 7, 10, 13, 16, 19), Lpe (22:6) -> Phosphatidate + Docosahexaenoyl Ethanolamide  (extracellular space)
   Genes: PLD1 or PLD2
   Evidence: PMID 19126434
   Note: Endocannabinoids (endogenous ligands of cannabinoid receptors) exert diverse physiological and pathophysiological functions in animal tissues. N-Arachidonoylethanolamine (anandamide) and 2-arachidonoylglycerol (2-AG) are two representative endocannabinoids. Both the compounds are arachidonic acid-containing lipid molecules generated from membrane glycerophospholipids, but their biosynthetic pathways are totally different. Anandamide is principally formed together with other N-acylethanolamines (NAEs) in a two-step pathway, which is composed of Ca(2+)-dependent N-acyltransferase and N-acylphosp

277. Formation of Docosatetraenoyl Ethanolamide (22:4, Delta 7, 10, 13, 16)
   H2O + 1-Docosatetraenoyglycerophosphoethanolamine (22:4, Delta 7, 10, 13, 16) -> Phosphatidate + Docosatetraenoyl Ethanolamide (22:4, Delta 7, 10, 13, 16)  (extracellular space)
   Genes: PLD1 or PLD2
   Evidence: PMID 19126434
   Note: Endocannabinoids (endogenous ligands of cannabinoid receptors) exert diverse physiological and pathophysiological functions in animal tissues. N-Arachidonoylethanolamine (anandamide) and 2-arachidonoylglycerol (2-AG) are two representative endocannabinoids. Both the compounds are arachidonic acid-containing lipid molecules generated from membrane glycerophospholipids, but their biosynthetic pathways are totally different. Anandamide is principally formed together with other N-acylethanolamines (NAEs) in a two-step pathway, which is composed of Ca(2+)-dependent N-acyltransferase and N-acylphosp

278. Formation of Heptadecanoyl Thanolamide (C17:0)
   H2O + 1-Pentadecanoylglycerophosphoethanolamine (C15:0 Pe) -> Phosphatidate + Heptadecanoyl Thanolamide (C17:0)  (extracellular space)
   Genes: PLD1 or PLD2
   Evidence: PMID 19126434
   Note: Endocannabinoids (endogenous ligands of cannabinoid receptors) exert diverse physiological and pathophysiological functions in animal tissues. N-Arachidonoylethanolamine (anandamide) and 2-arachidonoylglycerol (2-AG) are two representative endocannabinoids. Both the compounds are arachidonic acid-containing lipid molecules generated from membrane glycerophospholipids, but their biosynthetic pathways are totally different. Anandamide is principally formed together with other N-acylethanolamines (NAEs) in a two-step pathway, which is composed of Ca(2+)-dependent N-acyltransferase and N-acylphosp

279. Formation of C16:1-Ethanolamide
   H2O + 1-Hexadecenoylglycerophosphoethanolamine (C16:1 Pe, Delta 9) -> Phosphatidate + Hexadecenoyl Ethanolamide, C16:1-Ethanolamide (Delta 9)  (extracellular space)
   Genes: PLD1 or PLD2
   Evidence: PMID 19126434
   Note: Endocannabinoids (endogenous ligands of cannabinoid receptors) exert diverse physiological and pathophysiological functions in animal tissues. N-Arachidonoylethanolamine (anandamide) and 2-arachidonoylglycerol (2-AG) are two representative endocannabinoids. Both the compounds are arachidonic acid-containing lipid molecules generated from membrane glycerophospholipids, but their biosynthetic pathways are totally different. Anandamide is principally formed together with other N-acylethanolamines (NAEs) in a two-step pathway, which is composed of Ca(2+)-dependent N-acyltransferase and N-acylphosp

280. Formation of Oleoyl Ethanolamide
   H2O + 1-Oleoylglycerophosphoethanolamine (Delta 9) -> Phosphatidate + Oleoyl Ethanolamide  (extracellular space)
   Genes: PLD1 or PLD2
   Evidence: PMID 19126434
   Note: Endocannabinoids (endogenous ligands of cannabinoid receptors) exert diverse physiological and pathophysiological functions in animal tissues. N-Arachidonoylethanolamine (anandamide) and 2-arachidonoylglycerol (2-AG) are two representative endocannabinoids. Both the compounds are arachidonic acid-containing lipid molecules generated from membrane glycerophospholipids, but their biosynthetic pathways are totally different. Anandamide is principally formed together with other N-acylethanolamines (NAEs) in a two-step pathway, which is composed of Ca(2+)-dependent N-acyltransferase and N-acylphosp

281. Formation of Linoleoyl Ethanolamide
   H2O + 1-Linoleoylglycerophosphoethanolamine (Delta 9,12) -> Phosphatidate + Linoleoyl Ethanolamide  (extracellular space)
   Genes: PLD1 or PLD2
   Evidence: PMID 19126434
   Note: Endocannabinoids (endogenous ligands of cannabinoid receptors) exert diverse physiological and pathophysiological functions in animal tissues. N-Arachidonoylethanolamine (anandamide) and 2-arachidonoylglycerol (2-AG) are two representative endocannabinoids. Both the compounds are arachidonic acid-containing lipid molecules generated from membrane glycerophospholipids, but their biosynthetic pathways are totally different. Anandamide is principally formed together with other N-acylethanolamines (NAEs) in a two-step pathway, which is composed of Ca(2+)-dependent N-acyltransferase and N-acylphosp

282. Formation of Pentadecanoyl Thanolamide (C15:0)
   H2O + 1-Pentadecanoylglycerophosphoethanolamine (C15:0 Pe) -> Phosphatidate + Pentadecanoyl Thanolamide (C15:0)  (extracellular space)
   Genes: PLD1 or PLD2
   Evidence: PMID 19126434
   Note: Endocannabinoids (endogenous ligands of cannabinoid receptors) exert diverse physiological and pathophysiological functions in animal tissues. N-Arachidonoylethanolamine (anandamide) and 2-arachidonoylglycerol (2-AG) are two representative endocannabinoids. Both the compounds are arachidonic acid-containing lipid molecules generated from membrane glycerophospholipids, but their biosynthetic pathways are totally different. Anandamide is principally formed together with other N-acylethanolamines (NAEs) in a two-step pathway, which is composed of Ca(2+)-dependent N-acyltransferase and N-acylphosp

283. Formation of Palmitoylethanolamide
   H2O + 1-Palmitoylglycerophosphoethanolamine -> Phosphatidate + Palmitoylethanolamide  (extracellular space)
   Genes: PLD1 or PLD2
   Evidence: PMID 19126434
   Note: Endocannabinoids (endogenous ligands of cannabinoid receptors) exert diverse physiological and pathophysiological functions in animal tissues. N-Arachidonoylethanolamine (anandamide) and 2-arachidonoylglycerol (2-AG) are two representative endocannabinoids. Both the compounds are arachidonic acid-containing lipid molecules generated from membrane glycerophospholipids, but their biosynthetic pathways are totally different. Anandamide is principally formed together with other N-acylethanolamines (NAEs) in a two-step pathway, which is composed of Ca(2+)-dependent N-acyltransferase and N-acylphosp

284. Formation of Stearoyl Ethanolamide
   H2O + 1-Stearoylglycerophosphoethanolamine -> Phosphatidate + Stearoyl Ethanolamide  (extracellular space)
   Genes: PLD1 or PLD2
   Evidence: PMID 19126434
   Note: Endocannabinoids (endogenous ligands of cannabinoid receptors) exert diverse physiological and pathophysiological functions in animal tissues. N-Arachidonoylethanolamine (anandamide) and 2-arachidonoylglycerol (2-AG) are two representative endocannabinoids. Both the compounds are arachidonic acid-containing lipid molecules generated from membrane glycerophospholipids, but their biosynthetic pathways are totally different. Anandamide is principally formed together with other N-acylethanolamines (NAEs) in a two-step pathway, which is composed of Ca(2+)-dependent N-acyltransferase and N-acylphosp

285. Formation of C14:0-Ethanolamide
   H2O + 1-Didecanoylglycerophosphoethanolamine (C12:0 Pe) -> Phosphatidate + C14:0-Ethanolamide, Tetradecanoyl Ethanolamide  (extracellular space)
   Genes: PLD1 or PLD2
   Evidence: PMID 19126434
   Note: Endocannabinoids (endogenous ligands of cannabinoid receptors) exert diverse physiological and pathophysiological functions in animal tissues. N-Arachidonoylethanolamine (anandamide) and 2-arachidonoylglycerol (2-AG) are two representative endocannabinoids. Both the compounds are arachidonic acid-containing lipid molecules generated from membrane glycerophospholipids, but their biosynthetic pathways are totally different. Anandamide is principally formed together with other N-acylethanolamines (NAEs) in a two-step pathway, which is composed of Ca(2+)-dependent N-acyltransferase and N-acylphosp

286. Formation of C13:0-Ethanolamide
   H2O + 1-Tridecanoylglycerophosphoethanolamine (C13:0 Pe) -> Phosphatidate + Tridecanoyl Thanolamide (C13:0)  (extracellular space)
   Genes: PLD1 or PLD2
   Evidence: PMID 19126434
   Note: Endocannabinoids (endogenous ligands of cannabinoid receptors) exert diverse physiological and pathophysiological functions in animal tissues. N-Arachidonoylethanolamine (anandamide) and 2-arachidonoylglycerol (2-AG) are two representative endocannabinoids. Both the compounds are arachidonic acid-containing lipid molecules generated from membrane glycerophospholipids, but their biosynthetic pathways are totally different. Anandamide is principally formed together with other N-acylethanolamines (NAEs) in a two-step pathway, which is composed of Ca(2+)-dependent N-acyltransferase and N-acylphosp

287. Formation of Chylomicron
   Triglyceride + Apoa1 + ApoB100 + ApoC1 + ApoC2 + ApoC3 + ApoE -> Chylomicron Lipoprotein  (cytosol)

288. Secretion of Chylomicron
   Chylomicron Lipoprotein [cytosol] -> Chylomicron Lipoprotein [extracellular space]

289. Degradation of Chylomicron
   H2O + Chylomicron Lipoprotein -> R Total + R Total 2 Position + R Total 3 Position + Glycerol + Apoa1 + ApoB100 + ApoC1 + ApoC2 + ApoC3 + ApoE  (extracellular space)

290. Lipoprotein Lipase, EC 3.1.1.34, 3.1.1.23
   Chylomicron -> 77243 Tags-Chylomicron-Pool + Chylomicron-Remnant  (extracellular space)
   Genes: MGLL or ABHD12 or SDC1 or HSPG2 or ABHD6 or LPL or GPIHBP1
   Evidence: PMID 3942763, 1279089, 5057882, 8728311, 16200213

291. Lipoprotein Lipase, EC 3.1.1.34
   H2O + Tags-Chylomicron-Pool -> 1,2-Diacylglycerol-Chylomicron-Pool + Fatty-Acid-Chylomicron-Pool  (extracellular space)
   Genes: LPL

292. Triacylglycerol Lipase, EC 3.1.1.3
   H2O + 1,2-Diacylglycerol-Chylomicron-Pool -> Fatty-Acid-Chylomicron-Pool + Monoacylglycerol-Chylomicron-Pool  (extracellular space)
   Genes: PNPLA4 or LIPE or PNPLA3 or LIPG or AADAC or DAGLA or DAGLB or PNLIPRP2 or LIPC or CEL or PNLIP or PNPLA2 or LIPF or PNLIPRP1 or PNLIPRP3

293. Acylglycerol Lipase, EC 3.1.1.23
   H2O + Monoacylglycerol-Chylomicron-Pool -> Glycerol + Fatty-Acid-Ld-Tg1-Pool  (cytosol)
   Genes: MGLL or ABHD12 or ABHD6

294. 1-Acylglycerol-3-Phosphate O-Acyltransferase, EC 2.3.1.51
   Acyl Coenzyme A-Bile-Pc-Pool + 1-Acylglycerol-3P-Bile-Pc-Pool -> CoA + Phosphatidate-Bile-Pc-Pool  (cytosol)
   Genes: ABHD5 or AGPAT4 or MBOAT2 or AGPAT5 or AGPAT3 or AGPAT2 or MBOAT1 or LCLAT1 or AGPAT1 or AGPAT1 or AGPAT1 or AGPAT1 or AGPAT1 or AGPAT1 or AGPAT1
   Evidence: PMID 16620771

295. Phosphatidate Phosphatase, EC 3.1.3.4
   H2O + Phosphatidate-Bile-Pc-Pool -> Orthophosphate + 1,2-Diacylglycerol-Bile-Pc-Pool  (cytosol)
   Genes: PLPP1 or LPIN2 or PLPPR2 or PLPPR4 or PLPPR3 or LPIN3 or LPIN1 or PLPP2 or PLPP5 or PLPP3 or PLPP4
   Evidence: PMID 15258914, 17463059

296. CDP-Diacylglycerol-Inositol 3-Phosphatidyltransferase, EC 2.7.8.11
   Myo-Inositol + Cytidine-5'-Diphosphate-Diacylglycerol -> H+ + 1-Phosphatidyl-1D-Myo-Inositol + Cytidine 5'-Monophosphate  (endoplasmic reticulum)
   Genes: CDIPT
   Evidence: PMID 9370331

297. Formate Dehydrogenase, EC 1.2.1.2
   2 H+ + Palmitoyl Coenzyme A (N-C16:0 Coenzyme A) + 2 NADPH -> CoA + 2 NADP+ + Hexadecanol  (peroxisome)
   Genes: FAR2 or FAR1
   Evidence: PMID 15220348

298. Glycerone-Phosphate O-Acyltransferase, EC 2.3.1.42
   Hexadecanol + 1-Palmitoyl-Dihydroxyacetone-Phosphate -> H+ + Hexadecanoate (N-C16:0) + 1-(1Z-Hexadecenyl)-Glycero-3-Phosphate  (peroxisome)
   Genes: GNPAT
   Evidence: PMID 10215861, 10692424, 10415121

299. 1-Acyl-Glycerone-3-Phosphate:Long-Chain-Alcohol O-3-Phospho-2-Oxopropanyltransferase, EC 2.5.1.26
   Acyl-Dihydroxyacetone Phosphate + Hexadecanol -> Hexadecanoate (N-C16:0) + O-Alkylglycerone Phosphate  (peroxisome)
   Genes: AGPS
   KEGG R04311

300. Glycerone-Phosphate O-Acyltransferase, EC 2.3.1.42
   Palmitoyl Coenzyme A (N-C16:0 Coenzyme A) + Dihydroxyacetone Phosphate -> CoA + 1-Palmitoyl-Dihydroxyacetone-Phosphate  (peroxisome)
   Genes: GNPAT
   Evidence: PMID 10215861, 9536089, 11237722, 8186247

301. Glycerone-Phosphate O-Acyltransferase, EC 2.3.1.42
   H+ + NADPH + 1-(1Z-Hexadecenyl)-Glycero-3-Phosphate -> NADP+ + 1-Hexadecyl-Glycero-3-Phosphate  (cytosol)
   Genes: GNPAT
   Evidence: PMID 2335525

302. Phospholipase A2, EC 3.1.1.4
   H2O + Phosphatidylcholine -> 1-Acyl-Sn-Glycero-3-Phosphocholine + Fatty-Acid-Ld-Pc-Pool  (lysosome)
   Genes: PLA2G10 or PLA2G3 or PLA2G4C or PLA2G4A or PLA2G2D or PLA2G12A or PLA2G5 or PLA2G12B or PLA2G2F or PLA2G4D or PLB1 or PLA2G4F or JMJD7-PLA2G4B or PLA2G1B or PLAAT3 or PLA2G6 or PLA2G2C or PLA2G4E or PLA2G2A or PLA2G2E or PLA2G4B
   Evidence: PMID 11275266, 14744027, 7356635

303. Acyl Coenzyme A:1-Alkenylglycerophosphoethanolamine O-Acyltransferase, EC 2.3.1.23
   Acyl Coenzyme A-Ld-Tg2-Pool + 1-(1-Alkenyl)-Sn-Glycero-3-Phosphoethanolamine -> CoA + 1-Alkenyl 2-Acylglycerol 3-Phosphoethanolamine Plasmalogen  (cytosol)
   Genes: LPCAT2 or LPCAT3 or LPCAT1 or LPCAT4
   KEGG R04413

304. Lysoplasmalogen Ethanolamine Phosphohydrolase, EC 3.1.4.38
   H2O + 1-(1-Alkenyl)-Sn-Glycero-3-Phosphoethanolamine -> H+ + Ethanolamine Phosphate + 1-(1-Alkenyl)-Sn-Glycerol  (cytosol)
   Genes: ENPP6
   KEGG R07380

305. 1- (1-Alkenyl)-Sn-Glycero-3-Phosphoethanolamine Ethanolaminehydrolase, EC 3.1.4.39
   H2O + H+ + 1-(1-Alkenyl)-Sn-Glycero-3-Phosphoethanolamine -> Ethanolamine + 1-(1-Alkenyl)-Sn-Glycero-3-Phosphate  (cytosol)
   Genes: ENPP2
   KEGG R07388

306. ATP:Glycerone Phosphotransferase, EC 2.7.1.29
   ATP + Glycerone -> H+ + ADP + Dihydroxyacetone Phosphate  (extracellular space)
   Genes: TKFC
   KEGG R01011

307. 1-Acylglycerol-3-Phosphate O-Acyltransferase, EC 2.3.1.51
   Acyl Coenzyme A-Ld-Ps-Pool + 1-Acylglycerol-3P-Ld-Ps-Pool -> CoA + Phosphatidate-Ld-Ps-Pool  (cytosol)
   Genes: ABHD5 or AGPAT4 or MBOAT2 or AGPAT5 or AGPAT3 or AGPAT2 or MBOAT1 or LCLAT1 or AGPAT1 or AGPAT1 or AGPAT1 or AGPAT1 or AGPAT1 or AGPAT1 or AGPAT1
   Evidence: PMID 16620771

308. Phosphatidate Phosphatase, EC 3.1.3.4
   H2O + Phosphatidate-Ld-Ps-Pool -> Orthophosphate + 1,2-Diacylglycerol-Ld-Ps-Pool  (cytosol)
   Genes: PLPP1 or LPIN2 or PLPPR2 or PLPPR4 or PLPPR3 or LPIN3 or LPIN1 or PLPP2 or PLPP5 or PLPP3 or PLPP4
   Evidence: PMID 8403799, 9370313

309. Triacylglycerol Lipase, EC 3.1.1.3
   H2O + 1,2-Diacylglycerol-Ld-Ps-Pool -> 1-Acylglycerol-Ld-Ps-Pool + Fatty-Acid-Ld-Ps-Pool  (cytosol)
   Genes: PNPLA4 or LIPE or PNPLA3 or LIPG or AADAC or DAGLA or DAGLB or PNLIPRP2 or LIPC or CEL or PNLIP or PNPLA2 or LIPF or PNLIPRP1 or PNLIPRP3
   Evidence: PMID 11812220, 15224187

310. Acylglycerol Kinase, EC 2.7.1.94
   ATP + 1-Acylglycerol-Ld-Ps-Pool -> H+ + ADP + 1-Acylglycerol-3P-Ld-Ps-Pool  (cytosol)
   Genes: AGK

311. Acylglycerol Lipase, EC 3.1.1.23
   H2O + 1-Acylglycerol-Ld-Ps-Pool -> Glycerol + Fatty-Acid-Ld-Ps-Pool  (cytosol)
   Genes: MGLL or ABHD12 or ABHD6
   Evidence: PMID 15272052, 8526865, 889853, 9341166

312. 1-Acylglycerol-3-Phosphate O-Acyltransferase, EC 2.3.1.51
   Acyl Coenzyme A-Ld-Sm-Pool + 1-Acylglycerol-3P-Ld-Sm-Pool -> CoA + Phosphatidate-Ld-Sm-Pool  (cytosol)
   Genes: ABHD5 or AGPAT4 or MBOAT2 or AGPAT5 or AGPAT3 or AGPAT2 or MBOAT1 or LCLAT1 or AGPAT1 or AGPAT1 or AGPAT1 or AGPAT1 or AGPAT1 or AGPAT1 or AGPAT1
   Evidence: PMID 16620771

313. Phosphatidate Phosphatase, EC 3.1.3.4
   H2O + Phosphatidate-Ld-Sm-Pool -> Orthophosphate + 1,2-Diacylglycerol-Ld-Sm-Pool  (cytosol)
   Genes: PLPP1 or LPIN2 or PLPPR2 or PLPPR4 or PLPPR3 or LPIN3 or LPIN1 or PLPP2 or PLPP5 or PLPP3 or PLPP4
   Evidence: PMID 8403799, 9370313

314. Triacylglycerol Lipase, EC 3.1.1.3
   H2O + 1,2-Diacylglycerol-Ld-Sm-Pool -> 1-Acylglycerol-Ld-Sm-Pool + Fatty-Acid-Ld-Sm-Pool  (cytosol)
   Genes: PNPLA4 or LIPE or PNPLA3 or LIPG or AADAC or DAGLA or DAGLB or PNLIPRP2 or LIPC or CEL or PNLIP or PNPLA2 or LIPF or PNLIPRP1 or PNLIPRP3
   Evidence: PMID 11812220, 15224187

315. Acylglycerol Kinase, EC 2.7.1.94
   ATP + 1-Acylglycerol-Ld-Sm-Pool -> H+ + ADP + 1-Acylglycerol-3P-Ld-Sm-Pool  (cytosol)
   Genes: AGK

316. Acylglycerol Lipase, EC 3.1.1.23
   H2O + 1-Acylglycerol-Ld-Sm-Pool -> Glycerol + Fatty-Acid-Ld-Sm-Pool  (cytosol)
   Genes: MGLL or ABHD12 or ABHD6
   Evidence: PMID 15272052, 8526865, 889853, 9341166

Subsystem: Glycerophospholipid metabolism